AB clearance systems
Clearance systems in the brain—implications for Alzheimer disease. Jenna M. Tarasoff-Conway, et al. Nat Rev Neurol. ;11(8):457-470. PMC4694579, F2

Aβ clearance systems. Soluble Aβ can be removed from the brain by various clearance systems. Degradation clearance via extracellular and intracellular degradation pathways can involve either cellular uptake from the interstitium by neurons, microglia, and astrocytes, or uptake from the perivascular space by smooth muscle cells, perivascular macrophages, and astrocytes. BBB clearance involves Aβ efflux into the blood. ISF bulk flow clearance can occur into the CSF sink (ventricles and subarachnoid space), via perivascular drainage pathway, or via glymphatic pathway. CSF absorption clearance involves absorption either into the circulatory system from the arachnoid villi and BCSFB, or into the lymphatic system from the perivascular and perineural spaces—and possibly through meningeal lymphatic vessels. Abbreviations: Aβ, amyloid-β; BBB, blood–brain barrier; BCSFB, blood–CSF barrier; CSF, cerebrospinal fluid; ISF, interstitial fluid; RAGE, advanced glycosylation end productspecific receptor. Adapted with permission from Nature Publishing Group © Erickson, M. A. & Banks, W. A. J. Cerebr. Blood Flow & Metabol. 33, 1500–1513 (2013).
